Transcription factor: LMO3 (LIM domain only 3)
Species: Homo sapiens
Database: TRRUST v2
Content: regulatory links found by sentence-based text mining and checked by hand

Repressed targets (1):
- HES1 (hes family bHLH transcription factor 1): PMID 21573214

Targets reported both ways (1):
- ASCL1 (achaete-scute family bHLH transcription factor 1): PMID 21573214
